MNXR185739: reaction in the MetaNetX namespace

Reaction: 2 H(+) + Nucleosides + phosphate = nucleoside 5'-phosphate + H2O
Mass and charge balanced.
Compounds:
- H(+) (MNXM1; mnx:PROTON), H, charge 1, SMILES [H+]
- Nucleosides (MNXM96970; seedM:cpd27688), C5H8O3*2, charge 0, SMILES [*][C@@H]1[C@H](O)[C@@H](CO)O[C@H]1[*]
- phosphate (MNXM9; chebi:43474), HO4P, charge -2, SMILES [H]OP(=O)([O-])[O-]
- nucleoside 5'-phosphate (MNXM737906; chebi:16701), C5H9O6P*2, charge 0, SMILES [*][C@@H]1[C@H](O)[C@@H](COP(=O)(O)O)O[C@H]1[*]
- H2O (WATER; mnx:WATER), H2O, charge 0, SMILES [H]O[H]

The same reaction in each source database:
- ModelSEED rxn44457: H2O + Nucleoside-Monophosphates = Phosphate + Nucleosides
